Caption: Transcriptional repression of glucose metabolism by metabolic gatekeepers prevents B-cell transformation and is lost during oncogenic signaling. (A) Gatekeeper transcription factors (PAX5, IKZF1) limit glucose consumption and the production of metabolites that fuel the tricarboxylic acid cycle (TCA), thus limiting the energy (ATP) production necessary for neoplastic transformation; (B) Genetic alterations leading to loss of PAX5 or IKZF1 gatekeeper functions allow an unrestricted consumption of glucose (glycolytic flux) and sufficient energy production to permit transformation. In B cells, protein phosphatase 2A (PP2A) is required in order to further enhance glucose utilization, which is also through the PPP pathway. Solid arrows indicate activity of the pathway; dashed lines indicate inhibited or weak activities. GLUT: glucose transporter; G-6-P: glucose-6-phosphate; GA-3P: glyceraldehyde-3-phosphate; 3-PG: 3-phosphoglycerate; 6-PGL: 6-phosho-gluconolactone; PEP: phosphoenolpyruvate; Pyr: Pyruvate; α-KG: alpha-ketoglutarate; Glu: glutamine; Cys: cysteine; Gly: glycine; Ser: serine; ribulose-5-P: ribulose-5-phosphate; PRPP: phosphoribosyl pyrophosphate; OAA: oxaloacetate; PPP: pentose phosphate pathway; TCA: tricarboxylic acid cycle; OXPHOS: oxidative phosphorylation; ETC: electron transport chain.
Paper: Insights on Metabolic Reprogramming and Its Therapeutic Potential in Acute Leukemia. Ludovica Di Martino, et al. Int J Mol Sci. 2021 Aug;22(16):8738. PMC8395761, F1
Pathway figure: Insights on Metabolic Reprogramming and Its Therapeutic Potential in Acute Leukemia
